L,D-transpeptidase YnhG
KEGG ortholog K19234
Symbol: ynhG

Functional classification
* KEGG Orthology (KO) > Brite Hierarchies > Protein families: metabolism > Peptidases and inhibitors
* KEGG Orthology (KO) > Brite Hierarchies > Protein families: metabolism > Peptidoglycan biosynthesis and degradation proteins
* Peptidases and inhibitors > Cysteine peptidases > Family C82
* Peptidoglycan biosynthesis and degradation proteins > Peptidoglycan biosynthesis and degradation > Transpeptidase

Genes in model organisms
* Escherichia coli K-12 MG1655: ldtE

Cross-references
* COG: COG1376
* GO: 0071972

References
* Magnet S et al. Identification of the L,D-transpeptidases for peptidoglycan cross-linking in Escherichia coli. J Bacteriol 190:4782-5 (2008) PMID:18456808
